Organism: Drosophila melanogaster
Source: miRTarBase
Content: experimentally tested microRNA to target interactions; genes are those of the organism named

Repressed targets with strong evidence (1):
- skl (sickle): GFP reporter assay, In situ hybridization, Luciferase reporter assay, Northern blot (site AACUUAAGCACCAACUAAGGCUCCUAAAAGCGCAACUUGUGAUUACUUUACGUUGG, AAAACUUUGGAUAAGCGCAAAUGUGAUAAAUAAUUUUGCUAAAAAAA); PMID 15989958

Tested and not found to be a functional target (1):
- hid (head involution defective): GFP reporter assay, In situ hybridization, Luciferase reporter assay, qRT-PCR; PMID 15989958

microRNA: dme-miR-13b-3p
